# hemopoietic cell kinase
KEGG ortholog K08893
Symbol: HCK
EC: 2.7.10.2

Pathways:
Chemokine signaling pathway (map04062)
Fc gamma R-mediated phagocytosis (map04666)
Kaposi sarcoma-associated herpesvirus infection (map05167)

Diseases:
Autoinflammation with pulmonary and cutaneous vasculitis (H02660)

Functional classification:
KEGG Orthology (KO) > Brite Hierarchies > Protein families: metabolism > Protein kinases
KEGG Orthology (KO) > Brite Hierarchies > Protein families: genetic information processing > Membrane trafficking
Enzymes > 2. Transferases > 2.7  Transferring phosphorus-containing groups > 2.7.10  Protein-tyrosine kinases > 2.7.10.2  non-specific protein-tyrosine kinase
Protein kinases > Non-receptor tyrosine kinases > SRC family
Membrane trafficking > Exocytosis > Calcium ion-dependent exocytosis > Kinases and associated proteins

Genes in model organisms:
Homo sapiens (human): HCK
Mus musculus (house mouse): Hck
Rattus norvegicus (rat): Hck
Danio rerio (zebrafish): hck

Cross-references:
GO: 0004715

References:
Warmuth M et al. The Src family kinase Hck interacts with Bcr-Abl by a kinase-independent mechanism and phosphorylates the Grb2-binding site of Bcr. J Biol Chem 272:33260-70 (1997) PMID:9407116
Quintrell N et al. Identification of a human gene (HCK) that encodes a protein-tyrosine kinase and is expressed in hemopoietic cells. Mol Cell Biol 7:2267-75 (1987) PMID:3496523
